A KEGG ortholog group

[Functional classification]
- KEGG Orthology (KO) > Brite Hierarchies > Protein families: genetic information processing > Spliceosome
- Spliceosome > Other splicing related proteins > Spliceosome associated proteins (SAPs) > Other SAPs

This ortholog is pentatricopeptide repeat-containing protein, chloroplastic.
KEGG ortholog K27936
Symbol: OTP51

[Genes in model organisms]
- Arabidopsis thaliana (thale cress): OTP51
- Oryza sativa japonica (Japanese rice): OsJ_08060

[References]
- de Longevialle AF et al. The pentatricopeptide repeat gene OTP51 with two LAGLIDADG motifs is required for the cis-splicing of plastid ycf3 intron 2 in Arabidopsis thaliana. Plant J 56:157-68 (2008) doi:10.1111/j.1365-313X.2008.03581.x
